linoleate 13S-lipoxygenase
Rhea reaction RHEA:34495

Enzyme classification: EC 1.13.11.12, linoleate 13S-lipoxygenase
Equation: (9Z,12Z,15Z)-octadecatrienoate + O2 = (13S)-hydroperoxy-(9Z,11E,15Z)-octadecatrienoate
Left side:
- (9Z,12Z,15Z)-octadecatrienoate [α-linolenate]: CHEBI:32387; formula C18H29O2, charge -1; SMILES CC/C=C\C/C=C\C/C=C\CCCCCCCC(=O)[O-]
- O2 [dioxygen]: CHEBI:15379; formula O2, charge 0; SMILES O=O
Right side:
- (13S)-hydroperoxy-(9Z,11E,15Z)-octadecatrienoate [(9Z,11E,13S,15Z)-13-hydroperoxyoctadeca-9,11,15-trienoate]: CHEBI:58757; formula C18H29O4, charge -1; SMILES CC/C=C\C[C@@H](/C=C/C=C\CCCCCCCC(=O)[O-])OO
Reaction SMILES (left to right): CC/C=C\C/C=C\C/C=C\CCCCCCCC(=O)[O-].O=O>>CC/C=C\C[C@@H](/C=C/C=C\CCCCCCCC(=O)[O-])OO
Status: approved, chemically balanced.
Cross-references: MetaCyc RXN-1321; KEGG R07869
Specific form of: (9Z,12Z,15Z)-octadecatrienoate + O2 = 13-hydroperoxy-(9Z,11E,15Z)-octadecatrienoate (RHEA:60904)

Enzymes curated in Swiss-Prot (17 proteins, 7 organisms):
- Arabidopsis thaliana (Mouse-ear cress): LOX2, Lipoxygenase 2, chloroplastic (P38418; physiological direction left-to-right; experimental; PMID:18949503); LOX6, Lipoxygenase 6, chloroplastic (Q9CAG3; experimental; PMID:18949503); LOX4, Lipoxygenase 4, chloroplastic (Q9FNX8; experimental; PMID:18949503); LOX3, Lipoxygenase 3, chloroplastic (Q9LNR3; physiological direction left-to-right; experimental; PMID:18949503)
- Glycine max (Soybean) (Glycine hispida): LOX1.1, Seed linoleate 13S-lipoxygenase-1 (P08170; experimental; PMID:16157595, PMID:2492826)
- Hordeum vulgare (Barley): LOX2.1, Lipoxygenase 2.1, chloroplastic (P93184; experimental; PMID:9492266); LOX2.3, Lipoxygenase 2.3, chloroplastic (Q8GSM2); LOX2.2, Lipoxygenase 2.2, chloroplastic (Q8GSM3)
- Pseudomonas aeruginosa: lox, Linoleate 9/13-lipoxygenase (Q8RNT4; experimental)
- Solanum tuberosum (Potato): LOX2.1, Linoleate 13S-lipoxygenase 2-1, chloroplastic (O24370; physiological direction left-to-right; experimental; PMID:11675388, PMID:8702864); LOX3.1, Linoleate 13S-lipoxygenase 3-1, chloroplastic (O24371; experimental; PMID:8702864)
- Oryza sativa subsp. japonica (Rice): CM-LOX1, Lipoxygenase 7, chloroplastic (P38419); Os04g0447100, Putative lipoxygenase 5 (Q7XV13); CM-LOX2, Probable lipoxygenase 8, chloroplastic (Q84YK8); Os03g0179900, Probable lipoxygenase 6 (Q8H016)
- Phaseolus vulgaris (Kidney bean) (French bean): LOXA, Linoleate 9S-lipoxygenase 1 (P27480); Linoleate 9S-lipoxygenase (P27481)

Literature: PMID:8718858, PMID:18949503, PMID:8702864, PMID:9302294, PMID:15625113, PMID:12452441, PMID:2492826
